Nitrate reduction (assimilation) in Betula pendula (European white birch) (Betula verrucosa)

Class: Nitrogen metabolism

Member: Ferredoxin--nitrite reductase, chloroplastic, gene NIR1, UniProt P38500, EC 1.7.7.1
  6 oxidized [2Fe-2S]-[ferredoxin] + NH4(+) + 2 H2O = nitrite + 6 reduced [2Fe-2S]-[ferredoxin] + 8 H(+) [RHEA:18041]
  Cofactors: siroheme, [4Fe-4S] cluster
  Location: Plastid, chloroplast
